Cysteine and methionine metabolism in Lactiplantibacillus plantarum
Subsystem of Ankrah2021 - Genome scale metabolic model of Drosophila gut microbe Lactobacillus plantarum (BioModels MODEL2002040006), a genome-scale metabolic model of Lactiplantibacillus plantarum. It holds 2 reactions and 3 genes.

1. Formylmethionine deformylase (FMETDF), EC 3.5.1.31
   N-Formyl-L-methionine + H2O -> Formate + L-Methionine  (cytoplasm)
   Genes: LpDm1_1884 or LpDm1_1095

2. RHC, EC 4.4.1.21
   H2O + S-Ribosyl-L-homocysteine -> L-Homocysteine + D-Ribose  (cytoplasm)
   Genes: non-geneassociatedreaction

Genes: LpDm1_1884, LpDm1_1095, non-geneassociatedreaction